Pathway figure: Resistance to Hypomethylating Agents in Myelodysplastic Syndrome and Acute Myeloid Leukemia From Clinical Data and Molecular Mechanism
Paper: Resistance to Hypomethylating Agents in Myelodysplastic Syndrome and Acute Myeloid Leukemia From Clinical Data and Molecular Mechanism. Guangjie Zhao, et al. Front Oncol. 2021;11:706030. PMC8505973, F1
Automatic matches of the figure's words to Homo sapiens gene names (unchecked): CDA, CDK9, NSUN3, DCK, 100187907, TRAF6, VCAM1, CD80, CD40, MSC, CD86, CD28

Caption: The influence of HMAs on bone marrow cells. (A) 5-AZA and 5-AZA-dC are transported into blast cells or immune cells (T cells, NK cells and DCs) by hENT1, hENT2, and hENT1-2, hCNT1 and hCNT3, respectively, part of which are catalyzed by CDA and result in degradation. The remaining AZA and 5-AZA-dC are catalyzed into 5-AZA-CMP and 5-AZA-dCMP by UCK and DCK, separately. In the following process, NMPK and NDPK play a role in the formation of 5-AZA-CTP and 5-AZA-dCTP. 5-AZA-CTP is mainly incorporated into RNA and possibly promotes the formation of 5-AZA sensitive chromatin structure, which consists of hnRNPK, DNMT2, NSUN3, CDK9/p-TEF-b and TF. 5-AZA-dCTP depletes DNMTs and increases gene expression, degradation of DNMTs is processed by proteosome pathway or by upregulating TRAF6 that leads to DNMTs ubiquitination, 5-AZA-dCTP is also activated and becomes hydrolyzed by SAMHD1 in leukemia. Simultaneously, 5-AZA-dCTP activates the transcription of ERV, induces dsRNA formation and facilitates type III interferon response. (B) 5-AZA-dC and 5-AZA inhibit NK cells by upregulating the inhibitory receptor KIR, or activate the antitumor activities by secreting some cytokines (IFN-Gamma or TNF-Alpha). HMAs induce the expression of CD40 and CD86 on DCs, which interact with CD8+ T cells by CD80/86-CD28 and TCR-MHC I CD8+ T cells communicate with blast cells by TCR-MHC I, PD-1-PDL1, and CTLA-4-CD80. HMAs increase the secretion of IFN-Gamma and antitumor activity of CD8+ T cells, and the expression of PD-1 and CTLA4 is upregulated as well, which participate in immune suppression. HMAs decrease the percentage of MDSCs in the bone marrow, which may promote the function of HMA. MSCs secrete IL-6, IL-10, IDO-1, etc., to inhibit CD8 T cells or directly interact with blast cells by VCAM1-VLA4. Leukemia cells express high level of CXCL4 and CXCL7 to promote the survival of leukemia cells under the treatment of HMAs. MSC can also secret CXCL7. These interactions and secretion of chemokines or cytokines in the bone marrow, which potentially mediate the resistance to HMAs, are still not completely understood.
